Key pathways in hepatocarcinogenesis and molecularly targeted agents currently under investigation in treatment of advanced HCC
Evolving therapies in the treatment of hepatocellular carcinoma. Hans Christian Spangenberg, et al. Biologics. 2008 Sep;2(3):453-462. PMC2721397, Figure 2

Key pathways in hepatocarcinogenesis and molecularly targeted agents currently under investigation in treatment of advanced HCC. Adapted with permission from Gollob JA, Wilhelm S, Carter C, et al. 2006. Role of Raf kinase in cancer: therapeutic potential of targeting the Raf/MEK/ERK signal transduction pathway. Semin Oncol, 33:392–406. Copyright © 2006 Elsevier.

Possible Homo sapiens genes, matched automatically to the figure's text: HGF, EGF, MTOR
